Pathway figure: Polycomb Directed Cell Fate Decisions in Development and Cancer
Paper: Polycomb Directed Cell Fate Decisions in Development and Cancer. Beatriz German, et al. Epigenomes. 2022 Sep;6(3):28. PMC9497807, F4
Candidate Homo sapiens genes, from OCR of the figure and alias matching: CCL2, MICA, CXCL10, IFNG, AN, CD163, IL10, CCL1, CXCL13, CCL17, CCL24, EZH2, EOMES, FOXP3, IL2RA, ID3, CD4, NUMB, GATA3, FAS
Candidate Mus musculus genes, from OCR of the figure and alias matching: Ccl2, Cxcl10, Cd163, Il10, Ccl1, Cxcl13, Ccl17, Ccl24, Ezh2, Eomes, Foxp3, Il2ra, Id3, Cd4, Numb, Gata3, Fas

Caption: Role of EZH2 in tumoral cells and tumor microenvironment (TME). (A) The blockage of EZH2 in tumoral cells reduces the immunosuppressive EZH2-mediated mechanisms. Therefore, upon EZH2, the inhibition double-stranded (ds) RNA-STING-IFN stimulated genes (ISG) pathway is activated, promoting the increase in MHC class I (MHC-I) expression, an increase in antigen presentation, Th1 chemokine signaling and interferon response, the release of chemokines implicated in immune cells recruitment such as CXCL9 and CXCL10, as well as PDL-1 expression. However, the inhibition of EZH2 can lead to the accumulation of MDSCs in tumor sites. EZH2 is expressed in many immune cells, affecting cell function and differentiation. (B) In naïve CD8+ T-cells, EZH2-dependent gene repression silences both pro-effector and -memory genes to maintain developmental plasticity. In addition, in differentiated CD8+ effector T-cells, EZH2 selectively inhibits memory precursor signature genes, such as Id3, to restrict memory fate. In tumor-infiltrating CD8+ T-cells, EZH2 regulates BCL-2 expression, inhibiting apoptosis (green box). EZH2 expression in naive CD4+ T-cells represses T-bet, EOMES and GATA3 expression, leading to the inhibition of Th1 and Th2 polarization (grey box). Moreover, EZH2 is required to stabilize FOXP3 expression in regulatory T-cells (purple box). (C) In the PCa tumoral context, it has been reported that EZH2 expression by tumoral cells promotes M2 macrophage polarization, but how EZH2 regulates differentiation, polarization and migration in myeloid cells is unknown. Figure generated on the BioRender.com.
